A biochemical reaction

Equation
2-Fluorobenzoate + NADH + H+ + Oxygen <=> 6-Fluorocyclohexadiene-cis,cis-1,2-diol-1-carboxylate + NAD+

Compounds
* NAD+ (C00003, C21H28N7O14P2)
* NADH (C00004, C21H29N7O14P2)
* Oxygen (C00007, O2)
* H+ (C00080, H)
* 2-Fluorobenzoate (C02359, C7H5FO2)
* 6-Fluorocyclohexadiene-cis,cis-1,2-diol-1-carboxylate (C16481, C7H7FO4)

Substrate-product pairs
* NAD+ / NADH (RC00001)
* 2-Fluorobenzoate / 6-Fluorocyclohexadiene-cis,cis-1,2-diol-1-carboxylate (RC01378)

Pathways
* Fluorobenzoate degradation (map00364)
* Microbial metabolism in diverse environments (map01120)
* Degradation of aromatic compounds (map01220)

This reaction is 2-fluorobenzoate,NADH:oxygen oxidoreductase (1,2-hydroxylating).
KEGG reaction R08101

Enzymes
* benzoate 1,2-dioxygenase (EC 1.14.12.10)

Orthologs
* benzoate/toluate 1,2-dioxygenase subunit alpha (benA-xylX, K05549)
* benzoate/toluate 1,2-dioxygenase subunit beta (benB-xylY, K05550)
* benzoate/toluate 1,2-dioxygenase reductase component (benC-xylZ, K05784)
